MNXR172138: alcohol dehydrogenase (nicotinoprotein)

Reaction: citronellal + 4-(hydroxylamino)-N,N-dimethylaniline = (R)-(+)-citronellol + N,N-dimethyl-4-nitrosoaniline
Mass and charge balanced.
Compounds:
- citronellal (MNXM11126; chebi:47856), C10H18O, charge 0, SMILES CC(C)=CCCC(C)CC=O
- 4-(hydroxylamino)-N,N-dimethylaniline (MNXM2616; chebi:59991), C8H12N2O, charge 0, SMILES CN(C)C1=CC=C(NO)C=C1
- (R)-(+)-citronellol (MNXM1370708; chebi:10360), C10H20O, charge 0, SMILES CC(C)=CCC[C@@H](C)CCO
- N,N-dimethyl-4-nitrosoaniline (MNXM2697; chebi:59990), C8H10N2O, charge 0, SMILES CN(C)C1=CC=C(N=O)C=C1
EC numbers: 1.1.99.36 (alcohol dehydrogenase (nicotinoprotein))

The same reaction in each source database:
- SABIO-RK 14248: N,N-Dimethyl-4-nitrosoaniline + Citronellol = 4-(Hydroxylamino)-N,N-dimethylaniline + Citronellal
